# At1g51440 (Phospholipase A1-Igamma3, chloroplastic, Q9C8J6), Arabidopsis thaliana

Lipid metabolism enzyme curated in SwissLipids (SLP:000001921). Curated reactions: 3.

- 1,2-dihexadecanoyl-sn-glycero-3-phosphocholine + H2O => H+ + hexadecanoate + 2-hexadecanoyl-sn-glycero-3-phosphocholine [RHEA:40488]
- 1 H2O + 1 1,2-diacyl-3-beta-D-galactosyl-sn-glycerol => 1 Fatty acids + 1 H+ + 1 an acyl-3-O-(beta-D-galactosyl)-sn-glycerol [RHEA:57085]
- 1,2-diacyl-3-O-[α-D-galactosyl-(1→6)-β-D-galactosyl]-sn-glycerol + H2O => a fatty acid + acyl-3-O-[α-D-galactosyl-(1→6)-β-D-galactosyl]-sn-glycerol + H+ [RHEA:48373]